Pathway figure: Comparative Genomic Analysis of Drosophila melanogaster and Vector Mosquito Developmental Genes
Paper: Comparative Genomic Analysis of Drosophila melanogaster and Vector Mosquito Developmental Genes. Susanta K. Behura, et al. PLoS One. 2011;6(7):e21504. PMC3130749, F1
Possible Homo sapiens genes, matched automatically to the figure's text: WNT8B, APC, FZD6, AXIN2, AXIN1, WNT2B, WNT8A, FZD4, WNT5A, WNT16, WNT7B, WNT3, WNT7A, WNT10A, CTNNB1, FZD1, WNT9A, FZD9, FZD2, WNT4, FZD8, WNT2, WNT9B, GSK3B, WNT6, GSK3A, WNT1, WNT3A, WNT10B, WNT11, FZD10, FZD5, FZD3, WNT5B, FZD7

Caption: The canonical Wnt pathway is summarized in this figure. Wnt binds its receptor Fz, which activates Dsh, an inhibitor of GSK-3. GSK-3 normally prevents dissociation of β-catenin from APC; when GSK-3 is inhibited, β-catenin enters the nucleus and regulates transcription (reviewed in ). Analysis of pathway members uncovered mosquito lineage specific changes in the number of orthologous sequences for genes encoding various Wnt pathway components in mosquitoes. With respect to D. melanogaster, mosquito lineage specific gene absences (−), as well as increases in the number of orthologues (+) were noted for particular pathway members. Details are provided in the text.
